Model representing the implication of the GSK-3/Beta-catenin axis in IRF3-regulated RLR-dependent antiviral innate immunity
Fine-Tuning of the RIG-I-Like Receptor/Interferon Regulatory Factor 3-Dependent Antiviral Innate Immune Response by the Glycogen Synthase Kinase 3/β-Catenin Pathway. Kashif Aziz Khan, et al. Mol Cell Biol. 2015 Sep;35(17):3029-3043. PMC4525315, F8

Model representing the implication of the GSK-3/β-catenin axis in IRF3-regulated RLR-dependent antiviral innate immunity. Virus infection activates TBK1 through MAVS, leading to IRF3 phosphorylation. In addition, it activates GSK-3 to phosphorylate β-catenin, which in turn is recruited to the IRF3 holocomplex for optimal DNA binding of IRF3 and activation of antiviral genes. The model was created with Servier Medical Art templates licensed under a CC BY 3.0 license.

Text mining of the figure suggests these Homo sapiens genes: MAVS, GSK3A, TBK1, IRF3
Text mining of the figure suggests these Mus musculus genes: Mavs, Gsk3a, Tbk1, Irf3
